A drug

Properties:
Component: Coptis rhizome, Glycyrrhiza, Ginseng, Jujube, Pinellia tuber, (Cinnamon bark | Cinnamon branch), (Processed ginger | Ginger)

Efficacy:
Anti-emetic, Anti-inflammatory, Choleretic, Stomachic

The drug described above: Orento
KEGG drug D06925

Classification:
Therapeutic category of drugs in Japan > 5  Crude drugs and Chinese medicine formulations > 52  Traditional Chinese medicines > 520  Traditional Chinese medicines > 5200  Traditional Chinese medicines
Classification of Japanese OTC drugs > Kampo preparations > 78 Kampo formulas (210 formulas)
Risk category of Japanese OTC drugs > Second-class OTC drugs > TCM formulas > Orento
Traditional Chinese Medicine in Japan > Formulas > Formulas for stomach > Antidiarrheal and antiemetic formulas
Traditional Chinese Medicine in Japan > Formulas > Other formulas > Formulas for treating stomatitis

Comment:
Therapeutic category: 5200
Product: D06925<JP>

Cross-references:
PubChem: 51091267
